MNXR144470: phenylalanine 4-monooxygenase

Reaction: 6-Methyltetrahydropterin + O2 + L-tryptophan = 6-Methyldihydropterin + 5-hydroxytryptophan + H2O
Not balanced or not checked.
Compounds:
- 6-Methyltetrahydropterin (MNXM1101275; chebi:166567), C7H11N5O, charge 0, SMILES CC1CNC2=C(N1)C(=O)NC(N)=N2
- O2 (MNXM735438; chebi:15379), O2, charge 0, SMILES O=O
- L-tryptophan (MNXM741553; chebi:57912), C11H12N2O2, charge 0, SMILES [NH3+][C@@H](CC1=CNC2=C1C=CC=C2)C(=O)[O-]
- 6-Methyldihydropterin (MNXM164374; sabiorkM:23133)
- 5-hydroxytryptophan (MNXM730545; chebi:28171), C11H12N2O3, charge 0, SMILES NC(CC1=CNC2=C1C=C(O)C=C2)C(=O)O
- H2O (WATER; mnx:WATER), H2O, charge 0, SMILES [H]O[H]
EC numbers: 1.14.16.1 (phenylalanine 4-monooxygenase)

The same reaction in each source database:
- SABIO-RK 8076: L-Tryptophan + O2 + 6-Methyltetrahydropterin = H2O + 5-Hydroxytryptophan + 6-Methyldihydropterin
